NAB1 (NGFI-A binding protein 1 (EGR1 binding protein 1))
Signalling relations curated in SPIKE. Organism: Homo sapiens.

Downstream: NAB1 inhibits (-) EGR1 by physical interaction [Thiel G 2002, PMID 12384981]